TAPBP: innate immunity interactions
Curated in InnateDB. Organism: Homo sapiens.

TAP1 physically associates with TAPBP (physical association). coimmunoprecipitation, epithelial cell, cervical cancer cell line, PMID 17055437
TAP1 physically associates with TAPBP (physical association). unspecified method, B cell, lymphoma cell line, PMID 11884415
TAP1, TAP2 and TAPBP physically associate to form complex (physical association). coimmunoprecipitation, PMID 12213826
TAP1, TAP2 and TAPBP physically associate to form complex (physical association). coimmunoprecipitation, PMID 16828748